CEBPG (CCAAT/enhancer binding protein (C/EBP), gamma)
Signalling relations curated in SPIKE. Organism: Homo sapiens.

Interacts with: ATF4 (IP) [PMID 16189514]; GCOM1 (Y2H) [PMID 16189514]; DDIT3 (IP) [PMID 16189514]; BATF (IP) [PMID 16189514]; ATF3 (IP) [PMID 16189514]; FOSL1 (IP) [PMID 16189514]; POLR2M (IP) [PMID 16189514]; HLF (IP) [PMID 16189514]; NFIL3 (IP) [PMID 16189514]; FOSL2 (IP) [PMID 16189514]; FOS (IP) [PMID 16189514]; TEF (IP) [PMID 16189514]; CREB3L3 (IP) [PMID 16713569]; CREB3L1 (IP) [PMID 16189514]; MLLT6 (IP) [PMID 16189514, 16713569]; CREB3 (IP) [PMID 16189514]